Pathway: AMP biosynthesis via salvage pathway
Organism: Corynebacterium jeikeium (strain K411)

Class: Purine metabolism

Sub-pathway: AMP from ADP
Step 1 of 1: Adenylate kinase, gene adk (jk1765), UniProt Q4JTB5, EC 2.7.4.3
  AMP + ATP = 2 ADP [RHEA:12973]
  Location: Cytoplasm
  Evidence for the pathway: by sequence model

Sub-pathway: AMP from adenine
Step 1 of 1: Adenine phosphoribosyltransferase, gene apt (jk1049), UniProt Q4JVE4, EC 2.4.2.7
  AMP + diphosphate = 5-phospho-alpha-D-ribose 1-diphosphate + adenine [RHEA:16609]
  Location: Cytoplasm
  Function: Catalyzes a salvage reaction resulting in the formation of AMP, that is energically less costly than de novo synthesis.
  Evidence for the pathway: by sequence model
